necrostatin-1
Mus musculus, Comparative Toxicogenomics Database, MeSH C507699

Interactions in context:
- necrostatin-1 inhibits the reaction [Silicon Dioxide results in increased expression of ACTA2 protein] (PMID 34843873)
- necrostatin-1 inhibits the reaction [Silicon Dioxide results in increased expression of ADGRE1 protein] (PMID 34843873)
- necrostatin-1 inhibits the reaction [Acetaminophen affects the localization of AIFM1 protein] (PMID 24440347)
- necrostatin-1 inhibits the reaction [Acetaminophen affects the localization of BAX protein] (PMID 24440347)
- necrostatin-1 inhibits the reaction [Acetaminophen results in increased expression of and results in increased cleavage of CASP1 protein] (PMID 33021112)
- necrostatin-1 inhibits the reaction [bisphenol A results in increased expression of CCL2 mRNA] (PMID 32144343)
- necrostatin-1 inhibits the reaction [bisphenol A results in increased expression of CCR2 mRNA] (PMID 32144343)
- necrostatin-1 inhibits the reaction [Silicon Dioxide results in increased expression of COL1A2 protein] (PMID 34843873)
- necrostatin-1 inhibits the reaction [Silicon Dioxide results in increased expression of FN1 protein] (PMID 34843873)
- necrostatin-1 inhibits the reaction [Acetaminophen results in increased activity of GPT protein] (PMID 33021112)
- necrostatin-1 inhibits the reaction [Acetaminophen results in increased expression of GPT protein] (PMID 24440347)
- necrostatin-1 inhibits the reaction [Hydrogen Peroxide results in decreased activity of GPX1 protein] (PMID 35112789)
- necrostatin-1 promotes the reaction [HAMP mRNA results in decreased susceptibility to Hemin] (PMID 29749404)
- necrostatin-1 inhibits the reaction [Benzo(a)pyrene results in increased secretion of IL18 protein] (PMID 35777681)
- necrostatin-1 inhibits the reaction [Acetaminophen results in increased expression of and results in increased cleavage of IL1B protein] (PMID 33021112)
- necrostatin-1 inhibits the reaction [fumonisin B1 results in increased expression of IL1B mRNA] (PMID 38705344)
- necrostatin-1 inhibits the reaction [Particulate Matter results in increased expression of IL1B mRNA] (PMID 35247514)
- necrostatin-1 inhibits the reaction [fumonisin B1 results in increased expression of IL6 mRNA] (PMID 38705344)
- necrostatin-1 inhibits the reaction [Particulate Matter results in increased expression of IL6 mRNA] (PMID 35247514)
- necrostatin-1 inhibits the reaction [Silicon Dioxide results in increased expression of IL6 protein] (PMID 34843873)
- necrostatin-1 inhibits the reaction [fumonisin B1 results in increased expression of LCN2 mRNA] (PMID 38705344)
- necrostatin-1 inhibits the reaction [Benzo(a)pyrene results in increased phosphorylation of MAPK8 protein] (PMID 35777681)
- necrostatin-1 inhibits the reaction [Cadmium results in increased expression of MLKL protein] (PMID 35100813)
- necrostatin-1 inhibits the reaction [Cadmium results in increased phosphorylation of MLKL protein] (PMID 35100813)
- necrostatin-1 inhibits the reaction [fumonisin B1 results in increased expression of MLKL mRNA] (PMID 38705344)
- necrostatin-1 inhibits the reaction [fumonisin B1 results in increased expression of MLKL protein] (PMID 38705344)
- necrostatin-1 inhibits the reaction [Hydrogen Peroxide results in increased expression of MLKL protein] (PMID 35112789)
- necrostatin-1 inhibits the reaction [Silicon Dioxide results in increased phosphorylation of MLKL protein] (PMID 34843873)
- necrostatin-1 inhibits the reaction [tricalcium phosphate results in increased phosphorylation of MLKL protein] (PMID 37678662)
- necrostatin-1 inhibits the reaction [tri-o-cresyl phosphate results in increased phosphorylation of MLKL protein] (PMID 38653376)
- necrostatin-1 inhibits the reaction [[triptolide co-treated with Lipopolysaccharides] results in increased expression of MLKL protein] (PMID 30633930)
- necrostatin-1 inhibits the reaction [[triptolide co-treated with Lipopolysaccharides] results in increased expression of MLKL protein modified form] (PMID 30633930)
- necrostatin-1 inhibits the reaction [Particulate Matter results in increased expression of MMP9 mRNA] (PMID 35247514)
- necrostatin-1 inhibits the reaction [Particulate Matter results in decreased expression of MUC1 mRNA] (PMID 35247514)
- necrostatin-1 inhibits the reaction [Particulate Matter results in decreased expression of MUC16 mRNA] (PMID 35247514)
- necrostatin-1 inhibits the reaction [Particulate Matter results in decreased expression of MUC4 mRNA] (PMID 35247514)
- necrostatin-1 inhibits the reaction [Acetaminophen results in increased expression of NLRP3 protein] (PMID 33021112)
- necrostatin-1 inhibits the reaction [fumonisin B1 results in increased expression of NTN1 mRNA] (PMID 38705344)
- necrostatin-1 inhibits the reaction [Cadmium results in increased expression of and results in increased phosphorylation of RIPK1 protein] (PMID 35100813)
- necrostatin-1 inhibits the reaction [fumonisin B1 results in increased expression of RIPK1 mRNA] (PMID 38705344)
- necrostatin-1 inhibits the reaction [fumonisin B1 results in increased expression of RIPK1 protein] (PMID 38705344)
- necrostatin-1 inhibits the reaction [Hydrogen Peroxide results in increased expression of RIPK1 protein] (PMID 35112789)
- necrostatin-1 inhibits the reaction [tricalcium phosphate results in increased phosphorylation of RIPK1 protein] (PMID 37678662)
- necrostatin-1 inhibits the reaction [[triptolide co-treated with Lipopolysaccharides] results in increased expression of RIPK1 protein] (PMID 30633930)
- necrostatin-1 inhibits the reaction [ZFP91 protein promotes the reaction [[benzyloxycarbonylvalyl-alanyl-aspartyl fluoromethyl ketone co-treated with SM 164 co-treated with TNF protein] results in increased phosphorylation of RIPK1 protein]] (PMID 34942311)
- necrostatin-1 inhibits the reaction [Acetaminophen results in increased expression of RIPK3 protein] (PMID 24440347)
- necrostatin-1 inhibits the reaction [bisphenol A results in increased expression of RIPK3 protein] (PMID 32144343)
- necrostatin-1 inhibits the reaction [Cadmium results in increased expression of and results in increased phosphorylation of RIPK3 protein] (PMID 35100813)
- necrostatin-1 inhibits the reaction [fumonisin B1 results in increased expression of RIPK3 mRNA] (PMID 38705344)
- necrostatin-1 inhibits the reaction [fumonisin B1 results in increased expression of RIPK3 protein] (PMID 38705344)
- necrostatin-1 inhibits the reaction [Hydrogen Peroxide results in increased expression of RIPK3 protein] (PMID 35112789)
- necrostatin-1 inhibits the reaction [Silicon Dioxide results in increased phosphorylation of RIPK3 protein] (PMID 34843873)
- necrostatin-1 inhibits the reaction [tricalcium phosphate results in increased phosphorylation of RIPK3 protein] (PMID 37678662)
- necrostatin-1 inhibits the reaction [ZFP91 protein promotes the reaction [[benzyloxycarbonylvalyl-alanyl-aspartyl fluoromethyl ketone co-treated with SM 164 co-treated with TNF protein] results in increased phosphorylation of RIPK3 protein]] (PMID 34942311)
- necrostatin-1 inhibits the reaction [Hydrogen Peroxide results in decreased activity of SOD1 protein] (PMID 35112789)
- necrostatin-1 inhibits the reaction [Silicon Dioxide results in increased expression of TGFB1 protein] (PMID 34843873)
- necrostatin-1 inhibits the reaction [fumonisin B1 results in increased expression of TNF mRNA] (PMID 38705344)
- necrostatin-1 inhibits the reaction [fumonisin B1 results in increased expression of TNF protein] (PMID 38705344)
- necrostatin-1 inhibits the reaction [Particulate Matter results in increased expression of TNF mRNA] (PMID 35247514)
- necrostatin-1 inhibits the reaction [Silicon Dioxide results in increased expression of TNF protein] (PMID 34843873)

Effects on cell and tissue processes:
- necrostatin-1 inhibits the reaction [[triptolide co-treated with Lipopolysaccharides] affects bile acid metabolic process], in Serum (PMID 30633930)
- necrostatin-1 inhibits the reaction [[[triptolide co-treated with Lipopolysaccharides] affects bile acid metabolic process] which results in increased secretion of Bile Acids and Salts], in Serum (PMID 30633930)
- necrostatin-1 inhibits the reaction [bisphenol A results in decreased cardiac muscle contraction], in Heart (PMID 32144343)
- necrostatin-1 inhibits the reaction [[IKBKB gene mutant form results in increased susceptibility to IFNG protein] which results in increased cell death], in Embryo, Mammalian, Fibroblasts, Cells, Cultured (PMID 21576359)
- necrostatin-1 inhibits the reaction [[RELA gene mutant form results in increased susceptibility to IFNG protein] which results in increased cell death], in Embryo, Mammalian, Fibroblasts, Cells, Cultured (PMID 21576359)
- necrostatin-1 affects the reaction [[SQSTM1 protein affects the susceptibility to Methylmercury Compounds] which affects cellular metabolic process], in Embryo, Mammalian, Fibroblasts, Cells, Cultured (PMID 34678407)
- necrostatin-1 inhibits the reaction [Benzo(a)pyrene results in decreased cellular metabolic process], in Osteocytes, Cell Line (PMID 35777681)
- necrostatin-1 inhibits the reaction [alpha-Chlorohydrin analog affects creatinine metabolic process], in Serum (PMID 29860048)
- necrostatin-1 inhibits the reaction [[bisphenol A results in increased detection of oxidative stress] which results in increased abundance of 4-hydroxy-2-nonenal], in Heart (PMID 32144343)
- necrostatin-1 inhibits the reaction [[triptolide co-treated with Lipopolysaccharides] results in decreased glucose homeostasis], in Serum (PMID 30633930)
- necrostatin-1 inhibits the reaction [[[triptolide co-treated with Lipopolysaccharides] results in decreased glucose homeostasis] which results in decreased abundance of Blood Glucose], in Serum (PMID 30633930)
- Buthionine Sulfoximine inhibits the reaction [necrostatin-1 inhibits the reaction [Acetaminophen results in decreased glutathione biosynthetic process]], in Liver (PMID 24440347)
- necrostatin-1 inhibits the reaction [Acetaminophen results in decreased glutathione biosynthetic process], in Liver (PMID 24440347)
- necrostatin-1 inhibits the reaction [Acetaminophen results in increased L-aspartate:2-oxoglutarate aminotransferase activity], in Serum (PMID 33021112)
- necrostatin-1 affects the reaction [Silicon Dioxide results in increased macrophage migration], in Lung (PMID 34843873)
- necrostatin-1 inhibits the reaction [Benzo(a)pyrene results in increased necroptotic process], in Osteocytes, Cell Line (PMID 35777681)
- necrostatin-1 inhibits the reaction [Sevoflurane results in increased necroptotic process], in CA1 Region, Hippocampal (PMID 38070654)
- necrostatin-1 inhibits the reaction [Acetaminophen results in increased necrotic cell death], in Hepatocytes (PMID 33021112)
- necrostatin-1 inhibits the reaction [tert-Butylhydroperoxide results in increased necrotic cell death], in NIH 3T3 Cells (PMID 28975372)
- necrostatin-1 inhibits the reaction [Hydrogen Peroxide results in increased negative regulation of mitochondrial membrane potential], in Cell Line, Testis, Leydig Cells (PMID 35112789)
- necrostatin-1 analog inhibits the reaction [Phenylpropanolamine results in increased positive regulation of necroptotic process], in Corpus Striatum, Neurons, Cells, Cultured (PMID 27756839)
- necrostatin-1 inhibits the reaction [Ethanol promotes the reaction [TNF protein results in increased positive regulation of necroptotic process]], in Hepatocytes, Cells, Cultured (PMID 24946281)
- necrostatin-1 inhibits the reaction [fumonisin B1 results in increased positive regulation of necroptotic process], in Kidney (PMID 38705344)
- necrostatin-1 inhibits the reaction [[Lipopolysaccharides co-treated with benzyloxycarbonyl-valyl-alanyl-aspartic acid] results in increased positive regulation of necroptotic process], in RAW 264.7 Cells (PMID 29496522)
- necrostatin-1 inhibits the reaction [[TNF protein co-treated with BV6 peptide co-treated with benzyloxycarbonyl-valyl-alanyl-aspartic acid] results in increased positive regulation of necroptotic process], in HT29 Cells (PMID 29496522)
- necrostatin-1 inhibits the reaction [tricalcium phosphate results in increased positive regulation of necroptotic process], in Bone and Bones, Osteocytes, Cell Line (PMID 37678662)
- necrostatin-1 inhibits the reaction [tri-o-cresyl phosphate results in increased positive regulation of necroptotic process], in Brain, Neural Stem Cells, Cell Line, Tumor (PMID 38653376)
- necrostatin-1 inhibits the reaction [[triptolide co-treated with Lipopolysaccharides] results in increased positive regulation of necroptotic process], in Liver (PMID 30633930)
- [necrostatin-1 promotes the reaction [HAMP mRNA results in decreased susceptibility to Hemin]] which results in increased positive regulation of necroptotic process, in Kidney Cortex, Kidney Tubules, Collecting, Cell Line (PMID 29749404)
- necrostatin-1 inhibits the reaction [[triptolide co-treated with Lipopolysaccharides] results in increased positive regulation of neutrophil extravasation], in Liver (PMID 30633930)
- necrostatin-1 inhibits the reaction [Hydrogen Peroxide results in increased positive regulation of programmed necrotic cell death], in Cell Line, Testis, Leydig Cells (PMID 35112789)
- necrostatin-1 inhibits the reaction [Hydrogen Peroxide results in increased positive regulation of reactive oxygen species biosynthetic process], in Cell Line, Testis, Leydig Cells (PMID 35112789)
- necrostatin-1 inhibits the reaction [shikonin results in increased programmed necrotic cell death], in NIH 3T3 Cells (PMID 23261677)
- necrostatin-1 inhibits the reaction [[RELA gene mutant form results in increased susceptibility to IFNG protein] which results in increased reactive oxygen species metabolic process], in Embryo, Mammalian, Fibroblasts, Cells, Cultured (PMID 21576359)
- necrostatin-1 inhibits the reaction [[triptolide co-treated with Lipopolysaccharides] affects regulation of glycogen metabolic process], in Liver (PMID 30633930)
- necrostatin-1 inhibits the reaction [[[triptolide co-treated with Lipopolysaccharides] affects regulation of glycogen metabolic process] which results in decreased abundance of Liver Glycogen], in Liver (PMID 30633930)
- necrostatin-1 results in decreased response to silicon dioxide, in Lung (PMID 34843873)
